# Genome polyprotein (UniProt P29990, HMDBP14413)

Organism: Dengue virus 2 Thailand/16681/84
EC: 3.4.21.91, 3.6.1.15, 3.6.4.13, 2.1.1.56, 2.1.1.57, 2.7.7.48
Specific function: Plays a role in virus budding by binding to the cell membrane and gathering the viral RNA into a nucleocapsid that forms the core of a mature virus particle. During virus entry, may induce genome penetration into the host cytoplasm after hemifusion induced by the surface proteins. Can migrate to the cell nucleus where it modulates host functions. Overcomes the anti-viral effects of host EXOC1 by sequestering and degrading the latter through the proteasome degradation pathway (PubMed:23522008).Inhibits RNA silencing by interfering with host Dicer.Prevents premature fusion activity of envelope proteins in trans-Golgi by binding to envelope protein E at pH6.0. After virion release in extracellular space, gets dissociated from E dimers.Acts as a chaperone for envelope protein E during intracellular virion assembly by masking and inactivating envelope protein E fusion peptide. prM is the only viral peptide matured by host furin in the trans-Golgi network probably to avoid catastrophic activation of the viral fusion activity in acidic Golgi compartment prior to virion release. prM-E cleavage is inefficient, and many virions are only partially matured. These uncleaved prM would play a role in immune evasion.May play a role in virus budding. Exerts cytotoxic effects by activating a mitochondrial apoptotic pathway through M ectodomain. May display a viroporin activity.Binds to host cell surface receptor and mediates fusion between viral and cellular membranes (PubMed:19272179). Envelope protein is synthesized in the endoplasmic reticulum in the form of heterodimer with protein prM (By similarity). They play a role in virion budding in the ER, and the newly formed immature particle is covered with 60 spikes composed of heterodimer between precursor prM and envelope protein E (By similarity). The virion is transported to the Golgi apparatus where the low pH causes dissociation of PrM-E heterodimers and formation of E homodimers (By similarity). prM-E cleavage is inefficient, and many virions are only partially matured. These uncleaved prM would play a role in immune evasion (By similarity).Involved in immune evasion, pathogenesis and viral replication. Once cleaved off the polyprotein, is targeted to three destinations: the viral replication cycle, the plasma membrane and the extracellular compartment. Essential for viral replication. Required for formation of the replication complex and recruitment of other non-structural proteins to the ER-derived membrane structures. Excreted as a hexameric lipoparticle that plays a role against host immune response. Antagonizing the complement function. Binds to the host macrophages and dendritic cells. Inhibits signal transduction originating from Toll-like receptor 3 (TLR3).Disrupts the host endothelial glycocalyx layer of host pulmonary microvascular endothelial cells, inducing degradation of sialic acid and shedding of heparan sulfate proteoglycans. NS1 induces expression of sialidases, heparanase, and activates cathepsin L, which activates heparanase via enzymatic cleavage. These effects are probably linked to the endothelial hyperpermeability observed in severe dengue disease (By similarity). Mediates complement activation, which may contribute to the pathogenesis of the vascular leakage that occurs in severe dengue disease (PubMed:16544248).Component of the viral RNA replication complex that functions in virion assembly and antagonizes the host immune response.Required cofactor for the serine protease function of NS3. May have membrane-destabilizing activity and form viroporins (By similarity).Displays three enzymatic activities: serine protease, NTPase and RNA helicase. NS3 serine protease, in association with NS2B, performs its autocleavage and cleaves the polyprotein at dibasic sites in the cytoplasm: C-prM, NS2A-NS2B, NS2B-NS3, NS3-NS4A, NS4A-2K and NS4B-NS5. NS3 RNA helicase binds RNA and unwinds dsRNA in the 3' to 5' direction.Regulates the ATPase activity of the NS3 helicase activity. NS4A allows NS3 helicase to conserve energy during unwinding. Plays a role in the inhibition of the host innate immune response. Interacts with host MAVS and thereby prevents the interaction between DDX58 and MAVS. In turn, IFN-beta production is impaired. Interacts with host AUP1 which mediates induction of lipophagy in host cells and facilitates production of virus progeny particles (By similarity).Functions as a signal peptide for NS4B and is required for the interferon antagonism activity of the latter.Induces the formation of ER-derived membrane vesicles where the viral replication takes place. Inhibits interferon (IFN)-induced host STAT1 phosphorylation and nuclear translocation, thereby preventing the establishment of cellular antiviral state by blocking the IFN-alpha/beta pathway (PubMed:15956546).Replicates the viral (+) and (-) RNA genome, and performs the capping of genomes in the cytoplasm (By similarity). NS5 methylates viral RNA cap at guanine N-7 and ribose 2'-O positions (PubMed:19850911). Besides its role in RNA genome replication, also prevents the establishment of cellular antiviral state by blocking the interferon-alpha/beta (IFN-alpha/beta) signaling pathway (PubMed:15944325). Inhibits host TYK2 and STAT2 phosphorylation, thereby preventing activation of JAK-STAT signaling pathway (PubMed:19754307). May reduce immune responses by preventing the recruitment of the host PAF1 complex to interferon-responsive genes (PubMed:30550790).
Domains: FtsJ (PF01728), Flavi_DEAD (PF07652), Flavi_capsid (PF01003), Flavi_glycop_C (PF02832), Flavi_glycoprot (PF00869), Flavi_M (PF01004), Flavi_NS1 (PF00948), Flavi_NS2A (PF01005), Flavi_NS2B (PF01002), Flavi_NS4A (PF01350), Flavi_NS4B (PF01349), Flavi_NS5 (PF00972), Flavi_propep (PF01570), Peptidase_S7 (PF00949)

## Gene Ontology
Biological process: suppression by virus of host MAVS activity; fusion of virus membrane with host endosome membrane; viral RNA genome replication; suppression by virus of host transcription; clathrin-dependent endocytosis of virus by host cell; induction by virus of host autophagy; pore formation by virus in membrane of host cell; suppression by virus of host STAT2 activity; suppression by virus of host TYK2 activity; virion attachment to host cell; protein oligomerization; suppression by virus of host type I interferon-mediated signaling pathway
Cellular component: integral to membrane of host cell; host cell nucleus; integral to membrane; host cell endoplasmic reticulum membrane; virion membrane; viral capsid; host cell mitochondrion; viral envelope; host cell perinuclear region of cytoplasm; extracellular region
Molecular function: serine-type endopeptidase activity; exogenous protein binding; ion channel activity; RNA-directed RNA polymerase activity; structural molecule activity; mRNA (nucleoside-2'-O-)-methyltransferase activity; mRNA (guanine-N7-)-methyltransferase activity; protein dimerization activity; nucleoside-triphosphatase activity; double-stranded RNA binding; RNA helicase activity; ATP binding; metal ion binding

## References
PMID 1312269, PMID 14963133, PMID 15956546, PMID 16544248, PMID 17067286, PMID 17331594, PMID 30550790, PMID 18264114, PMID 14963174, PMID 16699025, PMID 19850911, PMID 19889084, PMID 12768036, PMID 15269372, PMID 15944325, PMID 19754307, PMID 19272179, PMID 23522008